Reaction: beta-D-glucose 6-phosphate + H(+) + NADPH = NADP(+) + D-mannitol 1-phosphate
Mass and charge balanced.

The same reaction in each source database:
- ModelSEED: NADP + D-glucitol 6-phosphate = NADPH + H+ + beta-D-Glucose 6-phosphate

Names: D-Sorbitol 6-phosphate:NADP+ 1-oxidoreductase; A6PR; D-aldose-6-phosphate:NADP+ 1-oxidoreductase; NADP-dependent aldose 6-phosphate reductase; R00834; alditol 6-phosphate:NADP 1-oxidoreductase; aldose 6-phosphate reductase; aldose-6-P reductase; aldose-6-phosphate reductase; aldose-6-phosphate reductase (NADPH); aldose-6-phosphate reductase (NADPH2); ALDOSE-6-PHOSPHATE-REDUCTASE-NADPH-RXN.c; ALDOSE-6-PHOSPHATE-REDUCTASE-NADPH-RXN.d
EC numbers: 1.1.1.200 (aldose-6-phosphate reductase (NADPH))
Source identifiers: ModelSEED rxn15071, ModelSEED rxn19126, ModelSEED rxn19127
MetaNetX MNXR173120
